asperazine biosynthetic gene cluster (FunBGCs FBGC00736)

Organism: Aspergillus tubingensis CBS 134.48

Genes, in cluster order
- AtuNRPS (ASPTUDRAFT_159910; OJI87954.1; 2695 aa, +): nonribosomal peptide synthetase AtuNRPS
- AtuP450 (ASPTUDRAFT_61360; OJI87951.1; 529 aa, +): cytochrome P450 monooxygenase AtuP450

References: PMID 38687842